MNXR185299: reaction in the MetaNetX namespace

Reaction: Threonyl-PmsG + S-salicyl-PmsE = ACP + a salicyl-N-threonyl-[PmsG non-ribosomal peptide synthase protein]
Not balanced or not checked.
Compounds:
- Threonyl-PmsG (MNXM1091383; seedM:cpd36313), C18H34N4O10PS*2, charge 1, SMILES [*][NH2+][C@@H](COP(=O)([O-])OCC(C)(C)[C@@H](O)C(=O)NCCC(=O)NCCSC(=O)[C@@H]([NH3+])[C@@H](C)O)C([*])=O
- S-salicyl-PmsE (MNXM1091424; seedM:cpd36662), C21H30N3O10PS*2, charge 0, SMILES [*][NH2+][C@@H](COP(=O)([O-])OCC(C)(C)[C@@H](O)C(=O)NCCC(=O)NCCSC(=O)C1=CC=CC=C1O)C([*])=O
- ACP (MNXM740696; seedM:cpd11493)
- a salicyl-N-threonyl-[PmsG non-ribosomal peptide synthase protein] (MNXM744043; metacycM:Salicyl-threonyl-PmsG), C25H36N4O12PS*2, charge -1, SMILES [*]N[C@@H](COP(=O)([O-])OCC(C)(C)[C@@H](O)C(=O)NCCC(=O)NCCSC(=O)[C@@H](NC(=O)C1=CC=CC=C1O)[C@@H](C)O)C([*])=O

The same reaction in each source database:
- ModelSEED rxn43667: Threonyl-PmsG + S-salicyl-PmsE = H+ + ACP + Salicyl-threonyl-PmsG
